Relations of Homo sapiens MYOSLID in Comparative Toxicogenomics Database, through Pathway Commons

MYOSLID is affected by benzo[a]pyrene [PMID 32234424].